Targets of PTC2
Saccharomyces cerevisiae S288C, Saccharomyces Genome Database

Regulator gene: YER089C, type 2C protein phosphatase PTC2

Activated targets (3):
- ATG1 (YGL180W), serine/threonine protein kinase ATG1: Western blot, cellular response to methyl methanesulfonate; Western blot, cellular response to rapamycin; Western blot
- IDS2 (YJL146W), Ids2p
- ATG13 (YPR185W), serine/threonine protein kinase regulatory subunit ATG13: Western blot, cellular response to rapamycin; Western blot
